Pathway: glycine biosynthesis
Organism: Methylorubrum extorquens (strain ATCC 14718 / DSM 1338 / JCM 2805 / NCIMB 9133 / AM1) (Methylobacterium extorquens)

Class: Amino-acid biosynthesis

Sub-pathway: glycine from L-serine
Step 1 of 1: Serine hydroxymethyltransferase, gene glyA (MexAM1_META1p3384), UniProt P50435, EC 2.1.2.1
  (6R)-5,10-methylene-5,6,7,8-tetrahydrofolate + glycine + H2O = (6S)-5,6,7,8-tetrahydrofolate + L-serine [RHEA:15481]
  Cofactors: pyridoxal 5'-phosphate
  Location: Cytoplasm
  Function: Catalyzes the reversible interconversion of serine and glycine with tetrahydrofolate (THF) serving as the one-carbon carrier. This reaction serves as the major source of one-carbon groups required for the biosynthesis of purines, thymidylate, methionine, and other important biomolecules. Also exhibits THF-independent aldolase activity toward beta-hydroxyamino acids, producing glycine and aldehydes, via a retro-aldol mechanism.
  Evidence for the pathway: by sequence model
